Organism: Homo sapiens

Regulation collected from pathway and interaction resources:
1. MAPK14 (Mitogen-activated protein kinase 14) acts on [this gene product] [HPRD, PhosphoSite, iPTMnet, phosphoELM; PMID 10706390, 11096101, 11158243, 12060738, 12468532, 15511225, 16129694, 16500585, 16928191, 18061612, 19272359, 20005263, 23049853, 24023879, 26620801, 27641668, 8175657, 9368070]
2. HSPB8 (Heat shock protein beta-8) acts on [this gene product] [Lit-BM-17, PhosphoPoint, SPIKE; PMID 16225851, 17145710]
3. MAF (Transcription factor Maf) activates [this gene product] [SPIKE; PMID 10603348, 11069887]
4. BMPR2 (Bone morphogenetic protein receptor type-2) acts on [this gene product] [HPRD, PhosphoPoint; PMID 15188402]
5. MAPK1 (Mitogen-activated protein kinase 1) acts on [this gene product] [Kinexus; PMID 16928191]
6. MAPK3 (Mitogen-activated protein kinase 3) acts on [this gene product] [Kinexus; PMID 16928191]
7. MAPKAPK2 (MAP kinase-activated protein kinase 2) acts on [this gene product] [Kinexus; PMID 16928191]
8. PPP1CA (Serine/threonine-protein phosphatase PP1-alpha catalytic subunit) acts on [this gene product] [Kinexus; PMID 16928191]
9. PSIP1 (PC4 and SFRS1-interacting protein) activates [this gene product] [SPIKE; PMID 11350077]
10. RARA (Retinoic acid receptor alpha) acts on [this gene product] [SPIKE; PMID 16081280]
11. TTN (Titin) acts on [this gene product] [HPRD, PhosphoPoint; PMID 14676215]
12. TP53 (Cellular tumor antigen p53) induces transcription of [this gene product] [ExTRI, SIGNOR, TRRUST, DoRothEA confidence D; PMID 19343786, 19777343, 19799611, 21556774, 24859470]
13. PAX6 (Paired box protein Pax-6) induces transcription of [this gene product] [ExTRI, GEREDB, NTNU.Curated, Pavlidis2021; PMID 15020706, 15522290, 8798491, 9651402]
14. ETS1 (Protein C-ets-1) induces transcription of [this gene product] [ExTRI, HTRI, HTRIdb, NTNU.Curated, DoRothEA confidence D; PMID 19205872]
15. HMGA1 (High mobility group protein HMG-I/HMG-Y) induces transcription of [this gene product] [ExTRI, GEREDB, TRRUST, DoRothEA confidence D; PMID 17723105]
16. HSF4 (Heat shock factor protein 4) induces transcription of [this gene product] [ExTRI, NTNU.Curated; PMID 23264262]
17. MAF (Transcription factor Maf) induces transcription of [this gene product] [ExTRI, NTNU.Curated; PMID 15020706]
18. MAFA (Transcription factor MafA) induces transcription of [this gene product] [ExTRI, NTNU.Curated; PMID 15020706]
19. MAFB (Transcription factor MafB) induces transcription of [this gene product] [ExTRI, NTNU.Curated; PMID 15522290]
20. NR3C1 (Glucocorticoid receptor) induces transcription of [this gene product] [ExTRI, GEREDB, NTNU.Curated; PMID 17939115]
21. RARB (Retinoic acid receptor beta) induces transcription of [this gene product] [ExTRI, NTNU.Curated; PMID 15020706]
22. RXRA (Retinoic acid receptor RXR-alpha) induces transcription of [this gene product] [TFactS; PMID 9651402]
23. TFAP2A (Transcription factor AP-2-alpha) induces transcription of [this gene product] [ExTRI, SIGNOR, TRRUST, DoRothEA confidence D; PMID 21556774]
24. TFAP2B (Transcription factor AP-2-beta) induces transcription of [this gene product] [ExTRI, SIGNOR, TRRUST, DoRothEA confidence D; PMID 21556774]
25. TP73 (Tumor protein p73) induces transcription of [this gene product] [ExTRI, NTNU.Curated; PMID 19777343]
26. Phosphorylation at Ser45 by MAPK1 [KEA; PMID 16928191]; MAPK3 [KEA; PMID 16928191]
27. Phosphorylation at Ser59 by MAPKAPK2 [KEA; PMID 16928191]; PPP1CA [KEA; PMID 16928191]; MAPK14 [HPRD, PhosphoSite, phosphoELM]
28. Binding partners, no direction known: APP [BioGRID, HINT, HPRD, InnateDB, IntAct, Lit-BM-17, SPIKE; PMID 16053447, 17046756, 21961594, 16049941, 23106396, 26458046, 32814053, 17145710]; AVP [HINT, Lit-BM-17; PMID 16274233, 17075130]; CRYAA [BioGRID, DIP, HINT, HPRD, HuRI, IntAct, Lit-BM-17, SPIKE; PMID 16142923, 16760894, 17260942, 18401461, 25694240, 19651604, 22153508, 11700327, 12601044, 18639655, 22085609, 22427585, 23188086, 25910212, 26657544, 28919577, 32296183]; [this gene product] [BioGRID, DIP, HINT, HPRD, IntAct, Lit-BM-17, NetPath; PMID 16480679, 18941542, 19140694, 19646995, 20802487, 25449278, 25962097, 29520626, 37330131, 18330356, 19651604, 21464278, 22143763, 22153508, 24183572, 10625651, 11700327, 12601044, 17075130, 18639655, 21329698, 22403391, 23188086, 24711386, 26458046, 26465331, 27226619, 28130664, 32417755, 34954854, 21640763]; CRYBA1 [HINT, Lit-BM-17, SPIKE; PMID 17046756, 19401464]; CRYBB2 [HINT, HPRD, IntAct, Lit-BM-17, SPIKE; PMID 11700327, 12601044, 16274233]; CS [BioGRID, HINT, HPRD, SPIKE; PMID 11377425, 16274233, 28130664, 16189514]; CTNNB1 [BioGRID, HINT, IntAct; PMID 31638302, 22158051, 32814053]; DDX20 [BioGRID, Lit-BM-17; PMID 24023879, 26186194]; EIF4EBP2 [KEGG]; FOXO3 [KEGG]; HSPB1 [BioGRID, DIP, HINT, HPRD, IntAct, Lit-BM-17, SPIKE; PMID 17916631, 20863832, 18330356, 11700327, 12601044, 1560006, 23188086, 23532854, 28919577, 33961781, 26186194]; HSPB2 [HINT, Lit-BM-17; PMID 10625651, 12601044, 23188086, 23532854, 26465331]; LBH [BioGRID, HINT, Lit-BM-17; PMID 34000384, 20587334]; MDH2 [BioGRID, HINT; PMID 21152271, 28130664]; PSMA3 [HPRD, Lit-BM-17, SPIKE; PMID 11341940, 16713569]; SNCA [HINT, Lit-BM-17; PMID 15236975, 20197038, 21905118, 32430178]

Intercellular roles and location: ecm, extracellular, intracellular, secreted
NetPath pathways: Tumor necrosis factor (TNF) alpha

Target: CRYAB
Identifier: P02511
Protein name: Alpha-crystallin B chain